JAKMIP2 (janus kinase and microtubule interacting protein 2)
Signalling relations curated in SPIKE. Organism: Homo sapiens.

Interacts with: TRIM29 (Y2H) [PMID 16189514, 17145710]